EC 2.7.1.1: hexokinase (BRENDA) (part 10 of 17)
Reaction: ATP + D-hexose = ADP + D-hexose 6-phosphate
pH optimum in Saccharomyces cerevisiae: 7.4 (assay at) [Machado de Domenech 1980]; 7.5 (assay at) [Mulcahy 2002, Gao 2003]; 7.6 (assay at) [Romero 2005]
Temperature optimum in Saccharomyces cerevisiae: 20 °C (assay at) [Jacob 1991]; 25 °C (assay at) [Herrero 1985, Mulcahy 2002]; 37 °C (assay at) [Machado de Domenech 1980, Romero 2005]; 30 °C (assay at) [Kopetzki 1985]; 22 °C (assay at room temperature) [Gao 2003]
pI in Saccharomyces cerevisiae: 5.3 [Miller 2007]
pH stability in Saccharomyces cerevisiae: effect of pH on enzyme stability and thermal inactivation [Kumar 2004]
Stability in Saccharomyces cerevisiae: NaCl slightly destabilizes the enzyme at pH 3.5 and 38.9°C, conditions for low or no aggregation of the enzyme [Kumar 2004]; the stability and folding of yeast hexokinase isoenzyme ScHxk2 consisting of two domains with a discontinuous peptide sequence is analysed. Thermodynamic and spectroscopic analyses of urea-induced structural transitions indicate a thermodynamically stable folding intermediate, which is enzymatically inactive. Both structural domains are partially denatured in this central intermediate, even though tryptophan fluorescence, dynamic light scattering (DLS) and one-dimensional 1H NMR indicate a still compact but non-native structure [Lilie 2011]
Storage in Saccharomyces cerevisiae: -20°C, purified isoenzymes PI and PII, 25 mM piperazine-HCl, pH 6.5, 50% glycerol, at least several months, minor loss of activity [Jacob 1991]; 4°C, polybuffer, over 8 days, stable [Kopetzki 1982]
Crystal structure in Saccharomyces cerevisiae: isoenzymes PI and PII, large crystals in the native and complexed form with glucose [Jacob 1991]; Crystals are grown in hanging drops, crystal structure of yeast hexokinase PI in complex with glucose and refined it at 2.95 A resolution [Kuser 2008]
Cloning in Saccharomyces cerevisiae: HXK I and HXK II hexokinase genes are cloned [Jacob 1991]; HXK I and HXK II are the structural genes of hexokinase PI and PII [Kopetzki 1985]; overexpression in Lycopersicon esculentum [Gharbi 2007]; overexpression of HXK1 in a laboratory strain of Saccharomyces cerevisiae (W303-1A) accelerates fructose consumption more than glucose consumption, but overexpression in a wine yeast strain (VIN13) reduces fructose consumption less than glucose consumption [Berthels 2008]
Purification in Saccharomyces cerevisiae: from overproducing strain [Jacob 1991]; isoenzymes PI and PII [Jacob 1991, Kopetzki 1982]; 3 isoenzymes PI, PII and glucokinase, partial [Herrero 1985]; affinity chromatography [Kopetzki 1982]; isoenzymes PI, PII and PIIM [Kopetzki 1985]; kinetic-based biospecific affinity chromatographic studies [Mulcahy 2002]
Names used in Saccharomyces cerevisiae: ATP-D-hexose-6-phosphotransferase [Gao 2003]; HK [Gao 2003]; hexokinase A [Kumar 2004, Miller 2007]; HXK A [Miller 2007]; ScHXK2 [Gharbi 2007, Lilie 2011]; Hxk1 [Berthels 2008]; hexokinase PI [Kuser 2008]; glucokinase [Wang 2009]; hexokinase 2 [Bergdahl 2013]
Temperature Stability [°C] in Saccharomyces cerevisiae: 2 transitions in thermal inactivation, monophasic at pH 3.0 and biphasic at pH 8.5, denaturation profile, denaturation is partially reversible at pH 8.5-10.0, whereas below pH 7.5 it is completely irreversible [Kumar 2004]
pH Range in Saccharomyces cerevisiae: 7 10 [Kumar 2004]

Protein in Oryctolagus cuniculus: studied in [Fornaini 1982, Magnani 1982, Heneberg 2019]; hexokinase I [Magnani 1984]; hexokinase Ia and Ib [Stocchi 1981]; 2 isoenzymes: mitochondrial HK I and a soluble HK [Aubert-Foucher 1984]
Reaction and mechanism in Oryctolagus cuniculus: ATP + D-hexose = ADP + D-hexose 6-phosphate (rapid random kinetic mechanism, erythrocyte enzyme and hexokinase I) [Fornaini 1982]
Natural substrates and products in Oryctolagus cuniculus: D-glucose + ATP -> D-glucose 6-phosphate + ADP (glucose metabolism) [Aubert-Foucher 1984]
Substrates and products in Oryctolagus cuniculus: ATP + 2-deoxy-D-glucose -> ADP + 2-deoxy-D-glucose 6-phosphate (65.7% of the activity with glucose, erythrocyte enzyme) [Fornaini 1982]; D-fructose + ATP -> ADP + D-fructose 6-phosphate (70% of the activity with glucose, erythrocyte enzyme) [Fornaini 1982]; D-glucosamine + ATP -> ADP + D-glucosamine 6-phosphate (erythrocyte enzyme, 43.4% of the activity with glucose) [Fornaini 1982]; D-glucose + ATP -> ADP + D-glucose 6-phosphate (MgATP2-) [Fornaini 1982, Stocchi 1981]; D-mannose + ATP -> ADP + D-mannose 6-phosphate (109% of the activity with glucose, erythrocyte enzyme) [Fornaini 1982]; ITP + D-glucose -> IDP + D-glucose 6-phosphate (36% of the activity with ATP, erythrocyte enzyme) [Fornaini 1982]; ITP + D-glucose -> IDP + D-glucose 6-phosphate (MgITP) [Fornaini 1982, Stocchi 1981, Magnani 1982]; not: D-galactose [Fornaini 1982, Stocchi 1981, Magnani 1982]; N-acetyl-D-glucosamine + ATP -> ADP + N-acetyl-D-glucosamine 6-phosphate (erythrocyte enzyme, 32.6% of the activity with glucose) [Fornaini 1982]; D-glucose + ATP -> ADP + D-glucose 6-phosphate [Magnani 1984, Magnani 1982, Aubert-Foucher 1984]; ATP + 2-deoxy-D-glucose -> ADP + 2-deoxy-D-glucose 6-phosphate (hexokinase Ia: 65% of the activity with glucose, hexokinase Ib: 70% of the activity with glucose) [Stocchi 1981]; CTP + D-glucose -> CDP + D-glucose 6-phosphate [Stocchi 1981]; D-fructose + ATP -> ADP + D-fructose 6-phosphate (hexokinase Ia: 69% of the activity with glucose, hexokinase Ib: 42% of the activity with glucose) [Stocchi 1981]; D-glucosamine + ATP -> ADP + D-glucosamine 6-phosphate (hexokinase Ia: 35% of the activity with glucose, hexokinase Ib: 70% of the activity with glucose) [Stocchi 1981]; D-mannose + ATP -> ADP + D-mannose 6-phosphate (104-105% of the activity with glucose) [Stocchi 1981]; ITP + D-glucose -> IDP + D-glucose 6-phosphate (30% of the activity with ATP) [Stocchi 1981]; not: UTP [Stocchi 1981]; not: N-acetyl-D-glucosamine [Stocchi 1981, Magnani 1982]; not: GTP [Stocchi 1981]; not: CTP [Stocchi 1981, Magnani 1982]; ATP + 2-deoxy-D-glucose -> ADP + 2-deoxy-D-glucose 6-phosphate (54% of the activity with glucose) [Magnani 1982]; ATP + 2-deoxy-D-glucose -> ADP + 2-deoxy-D-glucose 6-phosphate (84% of the activity with glucose) [Magnani 1982]; D-fructose + ATP -> ADP + D-fructose 6-phosphate (110% of the activity with glucose) [Magnani 1982]; D-glucosamine + ATP -> ADP + D-glucosamine 6-phosphate [Magnani 1982]; D-mannose + ATP -> ADP + D-mannose 6-phosphate (82% of the activity with glucose) [Magnani 1982]
Substrates and products in Oryctolagus cuniculus: ITP + D-glucose -> IDP + D-glucose 6-phosphate (12% of the activity with ATP) [Magnani 1982]; UTP + D-glucose -> UDP + D-glucose 6-phosphate (14% of the activity with ATP) [Magnani 1982]; UTP + D-glucose -> UDP + D-glucose 6-phosphate (MgUTP) [Magnani 1982]
Cofactors in Oryctolagus cuniculus: ATP [Fornaini 1982, Magnani 1984, Stocchi 1981, Magnani 1982, Aubert-Foucher 1984]
Metals and ions in Oryctolagus cuniculus: Mg2+ (required) [Stocchi 1981]
Inhibitors (-) in Oryctolagus cuniculus: ATP (uncomplexed, competitive to MgATP2-, erythrocyte enzyme) [Fornaini 1982]; D-glucose 6-phosphate (linear competitive inhibition with MgATP2- as varied substrate) [Fornaini 1982]; GSSG (strong inhibitor at all concentrations) [Fornaini 1982]; Mg2+ (competitive to MgATP2-; uncomplexed) [Fornaini 1982]; MgADP- (erythrocyte enzyme, mixed inhibitor versus MgATP2- and D-glucose) [Fornaini 1982]; N-acetyl-D-glucosamine (competitive to glucose; erythrocyte enzyme; noncompetitive to MgATP2-) [Fornaini 1982]; reduced glutathione (1 mM: reduced state of the enzyme with full catalytic activity, marked inhibition at high concentrations) [Fornaini 1982]; ATP (ATP4-; potent inhibitor of mitochondrial HK I) [Aubert-Foucher 1984]; D-glucose 6-phosphate (potent inhibitor of mitochondrial HK I) [Aubert-Foucher 1984]; 1-[(2,4-dichlorophenyl)methyl]-1H-indazole-3-carboxylic acid [Heneberg 2019]; 2-deoxy-D-glucose (2-deoxy-D-glucose is readily phosphorylated by hexokinase II but the product is not further processed by glucose-6-phosphate isomerase and thus accumulates in the cell to inhibit hexokinase II by a negative feedback loop) [Heneberg 2019]; 3-Bromopyruvate [Heneberg 2019]
Ki in Oryctolagus cuniculus: 0.025 mM for D-glucose 6-phosphate [Fornaini 1982]; 0.7 mM for N-acetyl-D-glucosamine (erythrocyte enzyme, competitive to glucose) [Fornaini 1982]; 1.5 mM for ATP (uncomplexed ATP, erythrocyte enzyme, competitive to MgATP2-) [Fornaini 1982]; 3 mM for MgADP- (erythrocyte enzyme, mixed inhibitor versus MgATP2-) [Fornaini 1982]; 7.8 mM for MgADP- (erythrocyte enzyme, mixed inhibitor versus glucose) [Fornaini 1982]; 9 mM for Mg2+ (erythrocyte enzyme, uncomplexed Mg2+) [Fornaini 1982]
KM in Oryctolagus cuniculus: 0.04 mM for D-glucose (reticulocyte hexokinase Ia) [Fornaini 1982, Stocchi 1981]; 0.06 mM for D-glucose (erythrocyte enzyme) [Fornaini 1982]; 0.125 mM for D-glucose (reticulocyte hexokinase Ib) [Fornaini 1982, Stocchi 1981]; 0.5 mM for ATP (MgATP2-) [Fornaini 1982, Stocchi 1981]; 0.5 mM for ATP (reticulocyte and erythrocyte enzymes) [Fornaini 1982]; 0.6 mM for ATP (MgATP2-, erythrocyte enzyme) [Fornaini 1982]; 0.71 mM for D-mannose (erythrocyte enzyme) [Fornaini 1982]; 1.33 mM for 2-deoxy-D-glucose (erythrocyte enzyme) [Fornaini 1982]; 1.9 mM for ITP (MgITP2-, erythrocyte enzyme) [Fornaini 1982]; 2 mM for D-glucosamine (erythrocyte enzyme) [Fornaini 1982]; 17.8 mM for D-fructose (erythrocyte enzyme) [Fornaini 1982]; 41.6 mM for N-acetyl-D-glucosamine (erythrocyte enzyme) [Fornaini 1982]; 0.06 mM for D-glucose [Magnani 1984]; 0.51 mM for ATP (MgATP2-) [Magnani 1984]; 0.04 mM for D-glucose (at 37°C, pH 8.1) [Stocchi 1981]; 0.1 mM for D-mannose (hexokinase Ia) [Stocchi 1981]; 0.125 mM for D-glucose (at 37°C, pH 8.1) [Stocchi 1981]; 0.15 mM for D-mannose (hexokinase Ib) [Stocchi 1981]; 0.5 mM for ATP (reticulocyte hexokinase Ia and Ib, at 37°C, pH 8.1) [Stocchi 1981]; 0.85 mM for D-glucosamine (hexokinase Ia) [Stocchi 1981]; 0.9 mM for 2-deoxy-D-glucose (hexokinase Ia) [Stocchi 1981]; 1.3 mM for D-glucosamine (hexokinase Ib) [Stocchi 1981]; 2 mM for 2-deoxy-D-glucose (hexokinase Ib) [Stocchi 1981]; 4 mM for D-fructose (hexokinase Ia) [Stocchi 1981]; 4.5 mM for ITP (MgITP2-, hexokinase Ib) [Stocchi 1981]; 12 mM for ITP (MgITP2-, hexokinase Ia) [Stocchi 1981]; 25 mM for D-fructose (hexokinase Ib) [Stocchi 1981]; 0.08 mM for D-glucose (at 37°C, pH 8.1) [Magnani 1982]; 0.1 mM for D-mannose (at 37°C, pH 8.1) [Magnani 1982]; 0.4 mM for D-glucosamine (at 37°C, pH 8.1) [Magnani 1982]; 0.62 mM for ATP (MgATP2-, at 37°C, pH 8.1) [Magnani 1982]; 2 mM for 2-deoxy-D-glucose (at 37°C, pH 8.1) [Magnani 1982]; 4.5 mM for D-fructose (at 37°C, pH 8.1) [Magnani 1982]; 10 mM for ITP (MgITP2-, at 37°C, pH 8.1) [Magnani 1982]; 30 mM for UTP (MgUTP2-, at 37°C, pH 8.1) [Magnani 1982]; 0.062-0.065 mM for D-glucose (bound and solubilized mitochondrial HK I, at pH 7.5) [Aubert-Foucher 1984]; 0.075 mM for ATP (MgATP2-, bound mitochondrial HK I, at pH 7.5) [Aubert-Foucher 1984]; 0.181 mM for ATP (MgATP2-, solubilized mitochondrial HK I, at pH 7.5) [Aubert-Foucher 1984]
Specific activity in Oryctolagus cuniculus: 144 µmol/min/mg (reticulocyte, hexokinase Ib, at 37°C) [Fornaini 1982, Stocchi 1981]; 145.6 µmol/min/mg (erythrocyte, at 37°C) [Fornaini 1982]; 155 µmol/min/mg (reticulocyte, hexokinase Ia, at 37°C) [Fornaini 1982, Stocchi 1981]; 144 µmol/min/mg (pH 8.1) [Stocchi 1981]; 155 µmol/min/mg (pH 8.1) [Stocchi 1981]; 165 µmol/min/mg (at 37°C) [Magnani 1982]
Function in Oryctolagus cuniculus: metabolism (hexokinase 2 serves as a hinge that connects the Src/AKT pathway with glycolysis and anoikis) [Heneberg 2019]
Localisation in Oryctolagus cuniculus: cytoplasm (hexokinase I) [Magnani 1984]; soluble (hexokinase Ia and Ib) [Stocchi 1981]; mitochondrion [Magnani 1982]; mitochondrial outer membrane (HK I, 2 kinds of interactions between HK I and mitochondria: a very specific one with the hexokinase-binding protein of the outer mitochondrial membrane, which is supressed by glucose 6-phosphate, and a less specific, cation-mediated one) [Aubert-Foucher 1984]; mitochondrion (association of hexokinase II with mitochondria can be inhibited by methyl jasmonate or with clotrimazole) [Heneberg 2019]
Source tissue in Oryctolagus cuniculus: erythrocyte (only one enzyme form) [Fornaini 1982]; reticulocyte (hexokinase Ia and Ib) [Fornaini 1982, Stocchi 1981]; brain (cytoplasmic hexokinase I) [Magnani 1984]; brain [Magnani 1982]; heart (2 isoenzymes) [Aubert-Foucher 1984]; erythrocyte [Heneberg 2019]
Subunits in Oryctolagus cuniculus: monomer (1 * 110000, erythrocyte enzyme, SDS-PAGE) [Fornaini 1982]; monomer (1 * 104000, reticulocyte hexokinase Ia and Ib, SDS-PAGE) [Fornaini 1982, Stocchi 1981]; monomer (1 * 98000, SDS-PAGE) [Magnani 1984]; monomer (1 * 100000, SDS-PAGE) [Magnani 1982]
Molecular weight in Oryctolagus cuniculus: 104000 Da (1 * 104000, reticulocyte hexokinase Ia and Ib, SDS-PAGE) [Fornaini 1982, Stocchi 1981]; 105000 Da (reticulocyte hexokinase Ia and Ib, gel filtration, sucrose density gradient sedimentation) [Fornaini 1982, Stocchi 1981]; 110000 Da (gel filtration) [Fornaini 1982]; 110000 Da (erythrocyte enzyme) [Fornaini 1982]; 112000 Da (erythrocyte enzyme, sedimentation velocity) [Fornaini 1982]; 98000 Da (sucrose density gradient sedimentation) [Magnani 1984]; 100000 Da (sucrose density gradient sedimentation) [Magnani 1982]
pH optimum in Oryctolagus cuniculus: 8-8.5 [Magnani 1984]; 8-8.2 [Stocchi 1981]; 8-8.5 (in glycyl-glycine buffer) [Magnani 1982]
Temperature optimum in Oryctolagus cuniculus: 37 °C (assay at) [Fornaini 1982, Stocchi 1981, Magnani 1982]
pI in Oryctolagus cuniculus: 5.7 (under native conditions) [Fornaini 1982]; 5.7 (reticulocyte hexokinase Ib) [Fornaini 1982, Stocchi 1981]; 6.2 (erythrocyte enzyme and reticulocyte hexokinase Ia, under native conditions) [Fornaini 1982]; 6.2 [Magnani 1984]; 5.7 (isoelectric focusing) [Stocchi 1981]; 6.2 (hexokinase Ia, isoelectric focusing) [Stocchi 1981]; 6.3-6.8 (isoelectric focusing) [Magnani 1982]
Stability in Oryctolagus cuniculus: D-glucose or D-fructose, 5 mM, stabilizes [Fornaini 1982, Stocchi 1981, Magnani 1982]; glycerol, 9-15% v/v, stabilizes [Fornaini 1982, Stocchi 1981, Magnani 1982]; sulfhydryl protecting agents stabilize [Fornaini 1982]; D-glucose and other hexoses, glycerol and SH-reagents stabilize [Magnani 1984]; sulfhydryl protecting agents, e.g. DTT or 2-mercaptoethanol, required for optimum stability [Stocchi 1981, Magnani 1982]
Storage in Oryctolagus cuniculus: -20°C, 5 mM sodium-potassium phosphate buffer, pH 7.5, erythrocyte enzyme is more stable than in other buffer systems [Fornaini 1982]; -25°C, over a period of months, stable [Stocchi 1981]; 37°C, sodium potassium phosphate buffer, pH 7.5, 9% v/v glycerol, 5 mM glucose, several days, hexokinase Ib is more stable than hexokinase Ia [Stocchi 1981]; 4°C, sodium potassium phosphate buffer, pH 7.5, 9% v/v glycerol, 5 mM glucose, several days, hexokinase Ia is more stable than hexokinase Ib [Stocchi 1981]; 4°C or -20°C, 5 mM sodium potassium phosphate buffer, pH 7.5, 9% v/v glycerol, 5 mM glucose, 3 mM mercaptoethanol, several days, stable [Magnani 1982]
Purification in Oryctolagus cuniculus: erythrocyte enzyme and reticulocyte hexokinase Ia and Ib [Fornaini 1982, Stocchi 1981]; erythrocyte enzyme: 300000fold [Fornaini 1982]; 4700fold [Magnani 1984]; hexokinase Ia: 55460fold, hexokinase Ib: 51260fold [Stocchi 1981]; 717fold [Magnani 1982]; solubilization studies of mitochondrial HK I [Aubert-Foucher 1984]
Names used in Oryctolagus cuniculus: hexokinase 2 [Heneberg 2019]; HKII [Heneberg 2019]

Protein in Mus musculus: studied in [Kalab 1994, Baltrusch 2007, Yang 2007, Pino 2007, Agius 2008, Zhang 2009a, Kim 2009, Bhaskar 2009, Leite 2011, Fichera 2016, Hofmeister-Brix 2013]; newborn mice [Lai 1999]; type 2 diabetic C57BL/6J mice [Grimsby 2003]; C3H mice implanted with MH134 cells [Kim 2007b]; Hk1 (P17710) [Heneberg 2019]; Hk2 (O08528) [Kochel 2017, Yin 2019]
Natural substrates and products in Mus musculus: sperm hexokinase p95/116 may serve as cell surface receptor kinase for the zona pellucida glycoprotein ZP3 [Kalab 1994]; D-glucose + ATP -> D-glucose 6-phosphate + ADP (key enzyme in the control of brain glucose metabolism) [Lai 1999]; ATP + D-glucose -> ADP + D-glucose 6-phosphate [Grimsby 2003]; role of a bound glucokinase protein fraction in the regulation of insulin granule movement along tubulin filaments [Baltrusch 2007]; glucokinase regulates reproductive function, glucocorticoid secretion, food intake, and hypothalamic gene expression [Yang 2007]
Substrates and products in Mus musculus: D-glucose + ATP -> ADP + D-glucose 6-phosphate [Kalab 1994]; D-glucose + ATP -> ADP + D-glucose 6-phosphate (absolute requirement for D-glucose) [Lai 1999]; ATP + D-glucose -> ADP + D-glucose 6-phosphate [Pino 2007, Agius 2008, Zhang 2009a, Kim 2009, Bhaskar 2009, Kochel 2017]
Cofactors in Mus musculus: ATP [Kalab 1994, Grimsby 2003, Agius 2008, Zhang 2009a, Kim 2009, Bhaskar 2009]; ATP (absolute requirement for MgATP2-) [Lai 1999]
Metals and ions in Mus musculus: Mg2+ (absolute requirement for MgATP2- and Mg2+) [Lai 1999]; Mg2+ (required for activity) [Agius 2008]
Activators (+) in Mus musculus: RO-28-1674 is inactive [Grimsby 2003]; RO-28-1675 (reduced blood glucose level in vivo after feeding to type 2 diabetic mice) [Grimsby 2003]; 6-Phosphofructo-2-kinase/fructose-2,6-bisphosphatase [Agius 2008]; glucokinase-associated protein (stimulates glucokinase activity by 30-40% when present at a 3-5fold molar excess and 2.5fold at a 50fold molar excess) [Agius 2008]; polyubiquitin (causes modest activation) [Agius 2008]; Insulin (stimulating effect is abolished when lactate is added) [Leite 2011]
Inhibitors (-) in Mus musculus: D-glucose 1,6-diphosphate (at concentrations higher than 0.2 mM, inhibits in a concentration-dependent manner, 1.2 mM: almost complete inhibition) [Lai 1999]; glucose 1,6-disphosphate [Lai 1999]; 3-Bromopyruvate (in mice treated with 3-bromopyruvate, mean tumor volumes and tumor volume growth are significantly reduced) [Kim 2007b]; glucokinase regulatory protein (competitive inhibitor of glucokinase, in the fasted state, glucokinase is in part sequestered in the nucleus in an inactive state, complexed to a specific regulatory protein, glucokinase regulatory protein) [Agius 2008]; alloxan (alloxan treatment (100 mg/kg) leads to an 81% reduction in glucokinase immunoreactivity and a greater than 90% reduction in glucokinase enzymatic activity in the liver) [Zhang 2009a]; Lactate (lactate indirectly inhibits hexokinase activity, which results from its cellular redistribution, attributed to alterations of hexokinase structure. No modulation of hexokinase activity in heart or kidney) [Leite 2011]; N,N'-bis(3-hydroxyphenyl)benzophenone-3,3',4,4'-tetracarboxylic diimide (decrease hexokinase activity in a dose-dependent manner) [Kochel 2017]; lonidamine [Yin 2019]
Ki in Mus musculus: 0.4 mM for glucose 1,6-disphosphate (IC50) [Lai 1999]
KM in Mus musculus: 0.208 mM for ATP (MgATP2-) [Lai 1999]; 0.29 mM for ATP (37°C, pH 7.4, mutant enzyme A456V) [Pino 2007]; 0.39 mM for ATP (37°C, pH 7.4, wild-type enzyme) [Pino 2007]; 1.73 mM for ATP (37°C, pH 7.4, mutant enzyme K414E) [Pino 2007]; 0.42 mM for D-glucose (pH and temperature not specified in the publication) [Kochel 2017]
kcat in Mus musculus: 2-3.7 s-1 for ATP (37°C, pH 7.4, mutant enzyme A456V) [Pino 2007]; 2-3.7 s-1 for D-glucose (37°C, pH 7.4, mutant enzyme A456V) [Pino 2007]; 11 s-1 for ATP (37°C, pH 7.4, mutant enzyme K414E) [Pino 2007]; 11 s-1 for D-glucose (37°C, pH 7.4, mutant enzyme K414E) [Pino 2007]; 53.2 s-1 for ATP (37°C, pH 7.4, wild-type enzyme) [Pino 2007]; 53.2 s-1 for D-glucose (37°C, pH 7.4, wild-type enzyme) [Pino 2007]; 84.9 s-1 for ATP (37°C, pH 7.4, mutant enzyme A456V) [Pino 2007]; 84.9 s-1 for D-glucose (37°C, pH 7.4, mutant enzyme A456V) [Pino 2007]; 93.39 s-1 for D-glucose (pH and temperature not specified in the publication) [Kochel 2017]
kcat/KM in Mus musculus: 222.4 mM-1 s-1 for D-glucose (pH and temperature not specified in the publication) [Kochel 2017]
Specific activity in Mus musculus: 0.033-0.04 µmol/min/mg [Lai 1999]
Function in Mus musculus: malfunction (defect in the activation of glucokinase is potential contributing factor to the dysregulation of hepatic glucose metabolism in type 2 diabetes) [Agius 2008]; malfunction (knockdown of hexokinase II increases the apoptotic susceptibility of tuberous sclerosis complex 2-deficient cells to serum deprivation) [Bhaskar 2009]; metabolism (after proteasome inhibition glucokinase activity is significantly reduced in MIN6 cells, whereas the protein content is increased. Enhancing the availability of chaperones by cyclohexamide can induce refolding and restores glucokinase activity. Glucokinase aggregation due to proteasome blocking with MG132, bortezomib, epoxomicin or lactacystin can be detected in MIN6 cells, primary beta-cells and hepatocytes. Glucokinase aggresome formation proceeds microtubule-assisted and is avoided by cyclohexamide) [Hofmeister-Brix 2013]; metabolism (the enzyme is required for profibrotic TGF-beta signaling and YAP/TAZ activation) [Yin 2019]
Expression in Mus musculus: down-regulated (the glucokinase protein levels in liver of alloxan treated mice is only 19% of that of normal mice) [Zhang 2009a]; down-regulated (a small heterodimer partner decreasesliver glucokinase gene expression by inhibiting the transcriptional activity of liver X receptoralpha and peroxisome proliferator-activated receptor-gamma by directly interacting with their common heterodimer partner RXRalpha) [Kim 2009]; up-regulated (liver X receptoralpha increases liver glucokinase expression in primary hepatocytes, expression of liver glucokinase is induced mainly regulated by insulin through sterol regulatory element-binding protein-1c as a mediator, peroxisome proliferator-activated receptor-gamma also stimulates liver glucokinase expression through a peroxisome proliferator-responsive element) [Kim 2009]; up-regulated (serum deprivation markedly increases hexokinase II abundance in tuberous sclerosis complex 2-deficient cells) [Bhaskar 2009]; up-regulated (in the MIN6 beta-cell line, enzyme expression increases following the application of redox-sensitive transcription factor Nrf1 shRNA. 2-deoxy-D-glucose is able to suppress the basal release of insulin in MIN6 cells treated with Nrf1 shRNA, which suggests that increased hexokinase resulting from Nrf1 silencing is one of the critical downstream events affecting glucose metabolism and glucose-stimulated insulin secretion in pancreatic beta-cells) [Heneberg 2019]
Localisation in Mus musculus: membrane (sperm) [Kalab 1994]; kinesin complex (glucokinase is colocalized with kinesin) [Baltrusch 2007]; secretory granule (significant binding of glucokinase enhanced cyan fluorescent protein fusion construct to insulin secretory granules) [Baltrusch 2007]; tubulin (association between glucokinase and alpha-tubulin as well as beta-tubulin) [Baltrusch 2007]; cytosol [Pino 2007]; cytosol (free glucokinase is localized in the cytosol) [Agius 2008]; nucleus (glucokinase regulatory protein causes accumulation of glucokinase in the nucleus) [Agius 2008]
Source tissue in Mus musculus: brain (hexokinase I) [Kalab 1994]; heart (hexokinase I) [Kalab 1994]; kidney (hexokinase I) [Kalab 1994]; semen (sperm membrane and sperm extract, uncapacitated causal epididymal sperm, contains a unique tyrosine-phosphorylated form of hexokinase) [Kalab 1994]; spleen (hexokinase I) [Kalab 1994]; testis (germ cell component, contains a unique tyrosine-phosphorylated form of hexokinase) [Kalab 1994]; astrocyte (cerebrocortical astrocytes in primary culture, prepared from the neopallium) [Lai 1999]; MIN-6 cell (stable overexpression of glucokinase as an enhanced cyan fluorescent protein fusion construct) [Baltrusch 2007]; liver [Pino 2007, Agius 2008, Zhang 2009a, Kim 2009, Leite 2011]; hepatocyte [Kim 2009]; MEF cell [Bhaskar 2009]; heart [Leite 2011]; kidney [Leite 2011]; muscle [Leite 2011]; Ehrlich ascites carcinoma cell [Fichera 2016]; MMT-060562 cell (mouse mammary tumour cell) [Fichera 2016]; Neuro-2a cell [Fichera 2016]; P-815 cell [Fichera 2016]; YAC-1 cell (mouse lymphoma cell) [Fichera 2016]; MIN-6 cell [Hofmeister-Brix 2013, Heneberg 2019]; P-19 cell [Kochel 2017]; fibroblast [Yin 2019]
Post-translational modification in Mus musculus: side-chain modification (the germ cell component of testis contains a unique tyrosine-phosphorylated form of hexokinase, hexokinase I of brain, kidney, spleen and heart are not phosphorylated) [Kalab 1994]
Variants in Mus musculus: A456V (mutant enzyme is as stable as the wild-type enzyme. Ability of glucokinase regulatory protein to inhibit mutant enzyme A456V is less than that of the wild type enzyme. Mutant shows 37.9% of the wild-type activity. KM-value for ATP is 1.3fold lower than wild-type value. Glucokinase A456V/A456V mice are viable and have similar plasma triglycerides, free fatty acid levels, and similar or slightly lower body weight when compared with control mice) [Pino 2007]; K414E (mutant enzyme is thermolabile. Mutant shows 0.32% of the wild-type activity. KM-value for ATP is 4.4fold higher than wild-type value. Glucokinase K414E/K414E mice die within a few days after birth of severe hyperglycemia) [Pino 2007]
Subunits in Mus musculus: x * 116000, sperm, SDS-PAGE under reducing conditions [Kalab 1994]; x * 95000, sperm, SDS-PAGE under nonreducing conditions, x * 116000, sperm, SDS-PAGE under reducing conditions [Kalab 1994]
Molecular weight in Mus musculus: 95000 Da (x * 95000, sperm, SDS-PAGE under nonreducing conditions, x * 116000, sperm, SDS-PAGE under reducing conditions) [Kalab 1994]; 116000 Da (x * 116000, sperm, SDS-PAGE under reducing conditions) [Kalab 1994]; 116000 Da (x * 95000, sperm, SDS-PAGE under nonreducing conditions, x * 116000, sperm, SDS-PAGE under reducing conditions) [Kalab 1994]
pH optimum in Mus musculus: 7.4-8 [Lai 1999]; 7.4 (assay at) [Leite 2011]
pH range in Mus musculus: 5.6-9.2 (at pH 5.6: 70% of maximum activity, at pH 9.2: 50% of maximum activity) [Lai 1999]
Temperature optimum in Mus musculus: 37 °C (assay at) [Leite 2011]
Purification in Mus musculus: sperm membrane hexokinase p95/116 [Kalab 1994]
Application in Mus musculus: medicine (HK II inhibitors may be therapeutically useful for the treatment of advanced infiltrative hypovascular hepatocellular carcinomas, which are growing in a hypoxic environment) [Kim 2007b]; medicine (the peptidoglycan of Lactobacillus casei shows cytotoxic activity against various tumour cells. A synthetic peptide derived from the peptidoglycan impairs the entire metabolism of cultured tumour cells and restores the apoptotic process. Normal cells appear to be stimulated rather than inhibited by the peptide. The pentapeptide binds with the hexokinase and exerts a weak inhibitory effect on hexokinase enzymatic specific activity. in tumour cells, a percentage of peptide is partially blocked by the cytosolic hexokinase and the remaining is available to bind with the mitochondrial-bound hexokinase. This binding triggers the Bax-induced proapoptotic process including a decrease in succinate dehydrogenase activity, cellular ATP and mitochondrial membrane potential, as well as changes in the voltage dependent anion channel structure on the outer mitochondrial membrane and cytochrome C release. As the final stage, the antiapoptotic process is suppressed, the cellular functions are altered and the cell is destroyed) [Fichera 2016]
Names used in Mus musculus: GK [Grimsby 2003]; hexokinase II [Kim 2007b, Bhaskar 2009, Kochel 2017]; HK II [Kim 2007b]; glucokinase [Agius 2008, Zhang 2009a]; ATP:D-glucose 6-phosphotransferase [Kim 2009]; LGK [Kim 2009]; liver glucokinase [Kim 2009]; HKII [Bhaskar 2009, Kochel 2017]; hexokinase [Leite 2011]; hexokinase 1 [Heneberg 2019]; HKI [Heneberg 2019]; hexokinase 2 [Yin 2019]; HK2 [Yin 2019]

References:
[Fornaini 1982] Fornaini, G.; Dacha, M.; Magnani, M.; Stocchi, V. Hexokinase from rabbit red blood cells (1982), Methods Enzymol., 90, 3-10.
[Magnani 1984] Magnani, M.; Serafini, G.; Stocchi, V.; Dacha, M.; Fornaini, G. Purification and properties of the cytoplasmic hexokinase from rabbit brain (1984), Ital. J. Biochem., 33, 392-402.
[Jacob 1991] Jacob, L.; Beecken, V.; Bartunik, L.J. Purification and crystallization of yeast hexokinase isoenzymes. Characterization of different forms by chromatofocusing (1991), J. Chromatogr., 587, 85-92.
[Herrero 1985] Herrero, R.F.P.; Moreno, F. Inhibition and inactivation of glucose-phosphorylating enzymes from Saccharomyces cerevisiae by D-xylose (1985), J. Gen. Microbiol., 131, 2705-2709.
[Machado de Domenech 1980] Machado de Domenech, E.E.; Sols, A. Specificity of hexokinases towards some uncommon substrates and inhibitors (1980), FEBS Lett., 119, 174-176.
[Stocchi 1981] Stocchi, V.; Magnani, M.; Canestrari, F.; Dacha, M.; Fornaini, G. Rabbit red blood cell hexokinase. Evidence for two distinct forms, and their purification and characterization from reticulocytes (1981), J. Biol. Chem., 256, 7856-7862.
[Kalab 1994] Kalab, P.; Visconti, P.; Leclerc, P.; Kopf, G.S. p95, the major phosphotyrosine-containing protein in mouse spermatozoa, is a hexokinase with unique properties (1994), J. Biol. Chem., 269, 3810-3817.
[Kopetzki 1982] Kopetzki, E.; Entian, K.D. Purification of yeast hexokinase isoenzymes using affinity chromatography and chromatofocusing (1982), Anal. Biochem., 121, 181-185.
[Kopetzki 1985] Kopetzki, E.; Entian, K.D. Glucose repression and hexokinase isoenzymes in yeast. Isolation and characterization of a modified hexokinase PII isoenzyme (1985), Eur. J. Biochem., 146, 657-662.
[Magnani 1982] Magnani, M.; Serafini, G.; Stocchi, V.; Bossu, M.; Dacha, M. Solubilization, purification, and properties of rabbit brain hexokinase (1982), Arch. Biochem. Biophys., 216, 449-454.
[Aubert-Foucher 1984] Aubert-Foucher, E.; Font, B.; Gautheron, D.C. Rabbit heart mitochondrial hexokinase: solubilization and general properties (1984), Arch. Biochem. Biophys., 232, 391-399.
[Lai 1999] Lai, J.C.K.; Behar, K.L.; Liang, B.B.; Hertz, L. Hexokinase in astrocytes: Kinetic and regulatory properties (1999), Metab. Brain Dis., 14, 125-133.
[Mulcahy 2002] Mulcahy, P.; O'Flaherty, M.; Jennings, L.; Griffin, T. Application of kinetic-based biospecific affinity chromatographic systems to ATP-dependent enzymes: Studies with yeast hexokinase (2002), Anal. Biochem., 309, 279-292.
[Gao 2003] Gao, H.; Leary, J.A. Multiplex inhibitor screening and kinetic constant determinations for yeast hexokinase using mass spectrometry based assays (2003), J. Am. Soc. Mass Spectrom., 14, 173-181.
[Kumar 2004] Kumar, D.P.; Tiwari, A.; Bhat, R. Effect of pH on the stability and structure of yeast hexokinase A. Acidic amino acid residues in the cleft region are critical for the opening and the closing of the structure (2004), J. Biol. Chem., 279, 32093-32099.
[Romero 2005] Romero, C.S.; Olmo, R.; Teijon, C.; Blanco, M.D.; Teijon, J.M.; Romero, A. Structural and functional implications of the hexokinase-nickel interaction (2005), J. Inorg. Biochem., 99, 2395-2402.
[Grimsby 2003] Grimsby, J.; Sarabu, R.; Corbett, W.L.; Haynes, N.E.; Bizzarro, F.T.; Coffey, J.W.; Guertin, K.R.; Hilliard, D.W.; Kester, R.F.; Mahaney, P.E.; Marcus, L.; Qi, L.; Spence, C.L.; Tengi, J.; Magnuson, M.A.; Chu, C.A.; Dvorozniak, M.T.; Matschinsky, F.M.; Grippo, J.F. Allosteric activators of glucokinase: potential role in diabetes therapy (2003), Science, 301, 370-373.
[Miller 2007] Miller, S.; Ross-Inta, C.; Giulivi, C. Kinetic and proteomic analyses of S-nitrosoglutathione-treated hexokinase A: consequences for cancer energy metabolism (2007), Amino Acids, 32, 593-602.
[Baltrusch 2007] Baltrusch, S.; Lenzen, S. Novel insights into the regulation of the bound and diffusible glucokinase in MIN6 beta-cells (2007), Diabetes, 56, 1305-1315.
[Yang 2007] Yang, X.J.; Mastaitis, J.; Mizuno, T.; Mobbs, C.V. Glucokinase regulates reproductive function, glucocorticoid secretion, food intake, and hypothalamic gene expression (2007), Endocrinology, 148, 1928-1932.
[Pino 2007] Pino, M.F.; Kim, K.A.; Shelton, K.D.; Lindner, J.; Odili, S.; Li, C.; Collins, H.W.; Shiota, M.; Matschinsky, F.M.; Magnuson, M.A. Glucokinase thermolability and hepatic regulatory protein binding are essential factors for predicting the blood glucose phenotype of missense mutations (2007), J. Biol. Chem., 282, 13906-13916.
[Gharbi 2007] Gharbi, I.; Ricard, B.; Rolin, D.; Maucourt, M.; Andrieu, M.H.; Bizid, E.; Smiti, S.; Brouquisse, R. Effect of hexokinase activity on tomato root metabolism during prolonged hypoxia (2007), Plant Cell Environ., 30, 508-517.
[Berthels 2008] Berthels, N.J.; Cordero Otero, R.R.; Bauer, F.F.; Pretorius, I.S.; Thevelein, J.M. Correlation between glucose/fructose discrepancy and hexokinase kinetic properties in different Saccharomyces cerevisiae wine yeast strains (2008), Appl. Microbiol. Biotechnol., 77, 1083-1091.
[Kim 2007b] Kim, W.; Yoon, J.H.; Jeong, J.M.; Cheon, G.J.; Lee, T.S.; Yang, J.I.; Park, S.C.; Lee, H.S. Apoptosis-inducing antitumor efficacy of hexokinase II inhibitor in hepatocellular carcinoma (2007), Mol. Cancer Ther., 6, 2554-2562.
[Kuser 2008] Kuser, P.; Cupri, F.; Bleicher, L.; Polikarpov, I. Crystal structure of yeast hexokinase PI in complex with glucose: A classical "induced fit" example revised (2008), Proteins, 72, 731-740.
[Agius 2008] Agius, L. Glucokinase and molecular aspects of liver glycogen metabolism (2008), Biochem. J., 414, 1-18.
[Zhang 2009a] Zhang, X.; Liang, W.; Mao, Y.; Li, H.; Yang, Y.; Tan, H. Hepatic glucokinase activity is the primary defect in alloxan-induced diabetes of mice (2009), Biomed. Pharmacother., 63, 180-186.
[Wang 2009] Wang, T.; Kang, J. Hexokinase inhibitor screening based on adenosine 5-diphosphate determination by electrophoretically mediated microanalysis (2009), Electrophoresis, 30, 1349-1354.
[Kim 2009] Kim, T.H.; Kim, H.; Park, J.M.; Im, S.S.; Bae, J.S.; Kim, M.Y.; Yoon, H.G.; Cha, J.Y.; Kim, K.S.; Ahn, Y.H. Interrelationship between liver X receptor alpha, sterol regulatory element-binding protein-1c, peroxisome proliferator-activated receptor gamma, and small heterodimer partner in the transcriptional regulation of glucokinase gene expression in liver (2009), J. Biol. Chem., 284, 15071-15083.
[Bhaskar 2009] Bhaskar, P.T.; Nogueira, V.; Patra, K.C.; Jeon, S.M.; Park, Y.; Robey, R.B.; Hay, N. mTORC1 hyperactivity inhibits serum deprivation-induced apoptosis via increased hexokinase II and GLUT1 expression, sustained Mcl-1 expression, and glycogen synthase kinase 3beta inhibition (2009), Mol. Cell. Biol., 29, 5136-5147.
[Leite 2011] Leite, T.C.; Coelho, R.G.; Da Silva, D.; Coelho, W.S.; Marinho-Carvalho, M.M.; Sola-Penna, M. Lactate downregulates the glycolytic enzymes hexokinase and phosphofructokinase in diverse tissues from mice (2011), FEBS Lett., 585, 92-98.
[Lilie 2011] Lilie, H.; Baer, D.; Kettner, K.; Weininger, U.; Balbach, J.; Naumann, M.; Mueller, E.C.; Otto, A.; Gast, K.; Golbik, R.; Kriegel, T. Yeast hexokinase isoenzyme ScHxk2: stability of a two-domain protein with discontinuous domains (2011), Protein Eng. Des. Sel., 24, 79-87.
[Fichera 2016] Fichera, G.A.; Fichera, M.; Milone, G. Antitumoural activity of a cytotoxic peptide of Lactobacillus casei peptidoglycan and its interaction with mitochondrial-bound hexokinase (2016), Anticancer Drugs, 27, 609-619.
[Hofmeister-Brix 2013] Hofmeister-Brix, A.; Lenzen, S.; Baltrusch, S. The ubiquitin-proteasome system regulates the stability and activity of the glucose sensor glucokinase in pancreatic beta-cells (2013), Biochem. J., 456, 173-184.
[Bergdahl 2013] Bergdahl, B.; Sandstroem, A.G.; Borgstroem, C.; Boonyawan, T.; van Niel, E.W.; Gorwa-Grauslund, M.F. Engineering yeast hexokinase 2 for improved tolerance toward xylose-induced inactivation (2013), PLoS ONE, 8, e75055.
[Heneberg 2019] Heneberg, P. Redox regulation of hexokinases (2019), Antioxid. Redox Signal., 30, 415-442 .
[Kochel 2017] Kochel, K.; Tomczyk, M.; Simoes, R.; Fraczek, T.; Sobon, A.; Oliveira, P.; Walczak, K.; Koceva-Chyla, A. Evaluation of biological properties of 3,3',4,4'-benzophenonetetracarboxylic dianhydride derivatives and their ability to inhibit hexokinase activity (2017), Bioorg. Med. Chem. Lett., 27, 427-431 .
[Yin 2019] Yin, X.; Choudhury, M.; Kang, J.H.; Schaefbauer, K.J.; Jung, M.Y.; Andrianifahanana, M.; Hernandez, D.M.; Leof, E.B. Hexokinase 2 couples glycolysis with the profibrotic actions of TGF-beta (2019), Sci. Signal., 12, eaax4067 .